Curated chemical-gene interactions, Comparative Toxicogenomics Database
Organism: Rattus norvegicus

Interactions in context:
- the compound inhibits the reaction [cupric oxide analog results in decreased expression of CAT protein] (PMID 36286243)
- the compound inhibits the reaction [cupric oxide analog results in increased secretion of [CKM protein binds to CKB protein]] (PMID 36286243)
- the compound inhibits the reaction [cupric oxide analog results in increased secretion of MB protein] (PMID 36286243)
- the compound inhibits the reaction [cupric oxide analog results in increased expression of PCNA protein] (PMID 36286243)

Effects on cell and tissue processes:
- the compound inhibits the reaction [cupric oxide analog results in decreased cellular nitric oxide homeostasis], in Myocardium (PMID 36286243)
- the compound inhibits the reaction [[cupric oxide analog results in decreased cellular nitric oxide homeostasis] which results in increased abundance of Nitric Oxide], in Myocardium (PMID 36286243)
- the compound inhibits the reaction [cupric oxide analog results in increased lipid oxidation], in Myocardium (PMID 36286243)
- the compound inhibits the reaction [[cupric oxide analog results in increased lipid oxidation] which results in increased abundance of Thiobarbituric Acid Reactive Substances], in Myocardium (PMID 36286243)
- the compound inhibits the reaction [cupric oxide analog results in increased negative regulation of multicellular organism growth], in Body Regions (PMID 36286243)
- the compound inhibits the reaction [cupric oxide analog results in increased negative regulation of superoxide dismutase activity], in Myocardium (PMID 36286243)
- the compound inhibits the reaction [cupric oxide analog results in increased positive regulation of cellular extravasation], in Myocardium, Leukocytes (PMID 36286243)
- the compound inhibits the reaction [cupric oxide analog results in increased sulfur compound metabolic process], in Myocardium (PMID 36286243)
- the compound inhibits the reaction [[cupric oxide analog results in increased sulfur compound metabolic process] which results in decreased abundance of Glutathione], in Myocardium (PMID 36286243)
- the compound inhibits the reaction [[cupric oxide analog results in increased sulfur compound metabolic process] which results in increased abundance of Sulfhydryl Compounds], in Myocardium (PMID 36286243)

Compound: costus absolute (MeSH C007139)
